# binodenoson
Type: synthetic organic

Targets:
A1 receptor [ADORA1] (agonist, selective; pKi 4.3; human; PMID 16518376)
A2A receptor [ADORA2A] (agonist, selective; pKi 6.6; human; PMID 16518376)
A2B receptor [ADORA2B] (agonist, selective; pKi 3.4; human; PMID 16518376)
A3 receptor [ADORA3] (agonist, selective; pKi 6.0; human; PMID 16518376)